Curated chemical-gene interactions, Comparative Toxicogenomics Database (part 10 of 18)
Organism: Homo sapiens

- YY1 protein inhibits the reaction [jujuboside A inhibits the reaction [[Fatty Acids, Nonesterified co-treated with the compound] results in increased expression of TNF protein]] (PMID 39059604)
- cobaltiprotoporphyrin inhibits the reaction [the compound results in decreased secretion of TNFRSF11B protein] (PMID 19924377)
- 2-(2-amino-3-methoxyphenyl)-4H-1-benzopyran-4-one inhibits the reaction [Phytic Acid inhibits the reaction [the compound results in increased expression of TP53 mRNA]] (PMID 38000455)
- 2-(2-amino-3-methoxyphenyl)-4H-1-benzopyran-4-one inhibits the reaction [Phytic Acid inhibits the reaction [the compound results in increased expression of TP53 protein]] (PMID 38000455)
- 2-(4-morpholinyl)-8-phenyl-4H-1-benzopyran-4-one inhibits the reaction [Fluorometholone inhibits the reaction [the compound results in increased expression of TP53 protein]] (PMID 35264022)
- Fluorometholone inhibits the reaction [the compound results in increased expression of TP53 protein] (PMID 35264022)
- [the compound co-treated with Deferoxamine] results in increased expression of TP53 mRNA (PMID 33962019)
- the compound inhibits the reaction [bis((2-oxindol-3-ylimino)-2-(2-aminoethyl)pyridine-N,N')copper(II) results in increased expression of TP53 protein] (PMID 21548882)
- Melatonin inhibits the reaction [[the compound co-treated with Deferoxamine] results in increased expression of TP53 mRNA] (PMID 33962019)
- Melatonin inhibits the reaction [the compound results in increased expression of TP53 protein] (PMID 38000455)
- [Palmitic Acid co-treated with the compound] results in increased acetylation of TP53 protein (PMID 24451382)
- Phytic Acid inhibits the reaction [the compound results in increased expression of TP53 mRNA] (PMID 38000455)
- Phytic Acid inhibits the reaction [the compound results in increased expression of TP53 protein] (PMID 38000455)
- [Resveratrol co-treated with AICA ribonucleotide] inhibits the reaction [the compound results in increased expression of TP53 protein] (PMID 26188290)
- Resveratrol inhibits the reaction [the compound affects the localization of TP53 protein] (PMID 24218232)
- Resveratrol inhibits the reaction [the compound results in increased acetylation of TP53 protein] (PMID 20068143)
- Resveratrol inhibits the reaction [the compound results in increased expression of TP53 mRNA] (PMID 27049278)
- Resveratrol inhibits the reaction [the compound results in increased expression of TP53 protein] (PMID 26188290)
- [Tretinoin results in increased uptake of the compound] inhibits the reaction [bis((2-oxindol-3-ylimino)-2-(2-aminoethyl)pyridine-N,N')copper(II) results in increased expression of TP53 protein] (PMID 21548882)
- the compound results in increased expression of and results in increased activity of TRPM7 protein (PMID 24223965)
- Allopurinol inhibits the reaction [the compound results in increased expression of TXNIP protein] (PMID 23647015)
- Quercetin inhibits the reaction [the compound results in increased expression of TXNIP protein] (PMID 23647015)
- TXNIP mRNA promotes the reaction [the compound results in increased expression of TXNIP protein] (PMID 23647015, 23647015)
- TXNIP mRNA results in increased susceptibility to the compound (PMID 23647015)
- 5,21 - 12,17-dimetheneo-18H-dibenzo(i,o)pyrrolo(3,4-1)(1,8)diazacyclohexandecine-18,10(19H)dione,8((dimethylamino)methyl)-6,7,8,9,10,11-hexahydro,monomethanesulfonate inhibits the reaction [the compound results in increased expression of VCAM1 mRNA] (PMID 16285992)
- 5,21 - 12,17-dimetheneo-18H-dibenzo(i,o)pyrrolo(3,4-1)(1,8)diazacyclohexandecine-18,10(19H)dione,8((dimethylamino)methyl)-6,7,8,9,10,11-hexahydro,monomethanesulfonate inhibits the reaction [the compound results in increased expression of VCAM1 protein] (PMID 16285992)
- aspalathin inhibits the reaction [the compound results in increased expression of VCAM1 protein] (PMID 25338943)
- bisindolylmaleimide I inhibits the reaction [the compound results in increased expression of VCAM1 mRNA] (PMID 16285992)
- bisindolylmaleimide I inhibits the reaction [the compound results in increased expression of VCAM1 protein] (PMID 16285992)
- Captopril inhibits the reaction [the compound results in increased expression of VCAM1 mRNA] (PMID 38115276)
- [the compound co-treated with Serotonin] results in increased expression of VCAM1 protein (PMID 22785018)
- huai qi huang inhibits the reaction [the compound results in increased expression of VCAM1 mRNA] (PMID 38115276)
- manganese(III)-tetrakis(4-benzoic acid)porphyrin inhibits the reaction [the compound results in increased expression of VCAM1 mRNA] (PMID 16285992)
- manganese(III)-tetrakis(4-benzoic acid)porphyrin inhibits the reaction [the compound results in increased expression of VCAM1 protein] (PMID 16285992)
- Mannitol inhibits the reaction [the compound results in increased expression of VCAM1 mRNA] (PMID 16285992)
- Mannitol inhibits the reaction [the compound results in increased expression of VCAM1 protein] (PMID 16285992)
- nothofagin inhibits the reaction [the compound results in increased expression of VCAM1 protein] (PMID 25338943)
- N-(oxo-5,6-dihydrophenanthridin-2-yl)-N,N-dimethylacetamide hydrochloride inhibits the reaction [the compound results in increased expression of VCAM1 mRNA] (PMID 15304054)
- N-(oxo-5,6-dihydrophenanthridin-2-yl)-N,N-dimethylacetamide hydrochloride inhibits the reaction [the compound results in increased secretion of VCAM1 protein] (PMID 15304054)
- Polyphenols inhibits the reaction [the compound results in increased expression of VCAM1 mRNA] (PMID 21682256)
- Rimonabant inhibits the reaction [the compound results in increased expression of VCAM1 protein] (PMID 21373835)
- sarpogrelate inhibits the reaction [[the compound co-treated with Serotonin] results in increased expression of VCAM1 protein] (PMID 22785018)
- Thenoyltrifluoroacetone inhibits the reaction [the compound results in increased expression of VCAM1 mRNA] (PMID 16285992)
- Thenoyltrifluoroacetone inhibits the reaction [the compound results in increased expression of VCAM1 protein] (PMID 16285992)
- [the compound co-treated with Palmitic Acid] results in decreased expression of VDAC1 mRNA (PMID 39265716)
- 2-(1,3-benzodioxol-5-yl)-N-(5-methyl-4-(1-(2-methylbenzoyl)-2,3-dihydroindol-5-yl)-1,3-thiazol-2-yl)acetamide inhibits the reaction [ginsenoside Rg3 inhibits the reaction [the compound results in increased expression of VEGFA protein]] (PMID 39579577)
- Acetylcysteine inhibits the reaction [the compound results in increased expression of VEGFA protein] (PMID 39579577)
- Acetylcysteine promotes the reaction [ginsenoside Rg3 inhibits the reaction [the compound results in increased expression of VEGFA protein]] (PMID 39579577)
- [cobaltous chloride co-treated with the compound] results in increased expression of VEGFA mRNA (PMID 25192544)
- [cobaltous chloride co-treated with the compound] results in increased expression of VEGFA protein (PMID 25192544)
- Fluorometholone inhibits the reaction [the compound results in increased expression of VEGFA mRNA] (PMID 35264022)
- Fluorometholone inhibits the reaction [the compound results in increased expression of VEGFA protein] (PMID 35264022)
- ginsenoside Rg3 inhibits the reaction [the compound results in increased expression of VEGFA protein] (PMID 39579577)
- [the compound co-treated with Deferoxamine] results in increased expression of VEGFA mRNA (PMID 33962019)
- [the compound co-treated with Resveratrol] results in decreased expression of VEGFA mRNA (PMID 24064760)
- Melatonin inhibits the reaction [[the compound co-treated with Deferoxamine] results in increased expression of VEGFA mRNA] (PMID 33962019)
- Resveratrol inhibits the reaction [the compound results in increased expression of VEGFA protein] (PMID 20578705, 39719253)
- scutellarin inhibits the reaction [[cobaltous chloride co-treated with the compound] results in increased expression of VEGFA mRNA] (PMID 25192544)
- scutellarin inhibits the reaction [[cobaltous chloride co-treated with the compound] results in increased expression of VEGFA protein] (PMID 25192544)
- 4-Quinolones analog inhibits the reaction [the compound deficiency results in increased splicing of XBP1 mRNA] (PMID 31022492)
- [2-hydroxyethyl disulfide co-treated with the compound deficiency] results in decreased activity of [XRCC5 protein binds to XRCC6 protein] (PMID 22926048)
- [the compound co-treated with Fatty Acids, Nonesterified] results in increased expression of YY1 protein (PMID 39059604)
- the compound results in increased expression of and affects the localization of YY1 protein (PMID 35445903)
- jujuboside A inhibits the reaction [[the compound co-treated with Fatty Acids, Nonesterified] results in increased expression of YY1 protein] (PMID 39059604)

Effects on cell and tissue processes:
- the compound affects the reaction [Fusaric Acid results in decreased acetyl-CoA biosynthetic process], in Hep G2 Cells (PMID 31654802)
- ACACB protein affects the reaction [[the compound affects acetyl-CoA metabolic process] which results in increased abundance of Malonyl Coenzyme A], in Podocytes, Cells, Cultured (PMID 33957017)
- the compound affects acetyl-CoA metabolic process, in Podocytes, Cells, Cultured (PMID 33957017)
- [the compound affects acetyl-CoA metabolic process] which results in increased abundance of Malonyl Coenzyme A, in Podocytes, Cells, Cultured (PMID 33957017)
- FOXP1 protein inhibits the reaction [the compound results in increased activation of protein kinase B activity], in Mesangial Cells, Cells, Cultured (PMID 31494106)
- the compound results in increased activation of protein kinase B activity, in Mesangial Cells, Cells, Cultured (PMID 31494106)
- 5,21 - 12,17-dimetheneo-18H-dibenzo(i,o)pyrrolo(3,4-1)(1,8)diazacyclohexandecine-18,10(19H)dione,8((dimethylamino)methyl)-6,7,8,9,10,11-hexahydro,monomethanesulfonate inhibits the reaction [the compound results in increased activation of protein kinase C activity], in Human Umbilical Vein Endothelial Cells, Cells, Cultured (PMID 16285992)
- bisindolylmaleimide I inhibits the reaction [the compound results in increased activation of protein kinase C activity], in Human Umbilical Vein Endothelial Cells, Cells, Cultured (PMID 16285992)
- the compound results in increased activation of protein kinase C activity, in Human Umbilical Vein Endothelial Cells, Cells, Cultured (PMID 16285992)
- manganese(III)-tetrakis(4-benzoic acid)porphyrin inhibits the reaction [the compound results in increased activation of protein kinase C activity], in Human Umbilical Vein Endothelial Cells, Cells, Cultured (PMID 16285992)
- Mannitol inhibits the reaction [the compound results in increased activation of protein kinase C activity], in Human Umbilical Vein Endothelial Cells, Cells, Cultured (PMID 16285992)
- Thenoyltrifluoroacetone inhibits the reaction [the compound results in increased activation of protein kinase C activity], in Human Umbilical Vein Endothelial Cells, Cells, Cultured (PMID 16285992)
- [the compound co-treated with 3-(4-chloro-3-nitrolphenyl)-1,2,3-oxadiazolium-5-olate] affects aerobic respiration, in Hep G2 Cells, Mitochondria (PMID 27417255)
- 2-(2-amino-3-methoxyphenyl)-4H-1-benzopyran-4-one inhibits the reaction [Phytic Acid inhibits the reaction [the compound results in decreased alkaline phosphatase activity]], in Bone Marrow, Stem Cells, Cells, Cultured (PMID 38000455)
- EPO protein inhibits the reaction [the compound results in decreased alkaline phosphatase activity], in Bicuspid, Periodontal Ligament, Stem Cells, Cells, Cultured (PMID 30894315)
- the compound results in decreased alkaline phosphatase activity, in Bicuspid, Periodontal Ligament, Stem Cells, Cells, Cultured (PMID 30894315)
- the compound results in decreased alkaline phosphatase activity, in Bone Marrow, Stem Cells, Cells, Cultured (PMID 38000455)
- Phytic Acid inhibits the reaction [the compound results in decreased alkaline phosphatase activity], in Bone Marrow, Stem Cells, Cells, Cultured (PMID 38000455)
- diallyl trisulfide inhibits the reaction [[the compound results in increased negative regulation of protein serine/threonine kinase activity] which results in decreased AMP-activated protein kinase activity], in Human Umbilical Vein Endothelial Cells (PMID 31115753)
- diallyl trisulfide inhibits the reaction [[[the compound results in increased negative regulation of protein serine/threonine kinase activity] which results in decreased AMP-activated protein kinase activity] inhibits the reaction [diallyl trisulfide inhibits the reaction [the compound results in increased expression of DNM1L protein]]], in Human Umbilical Vein Endothelial Cells (PMID 31115753)
- diallyl trisulfide inhibits the reaction [[[the compound results in increased negative regulation of protein serine/threonine kinase activity] which results in decreased AMP-activated protein kinase activity] inhibits the reaction [diallyl trisulfide inhibits the reaction [the compound results in increased negative regulation of mitochondrial membrane potential]]], in Human Umbilical Vein Endothelial Cells, Mitochondria (PMID 31115753)
- diallyl trisulfide inhibits the reaction [[[the compound results in increased negative regulation of protein serine/threonine kinase activity] which results in decreased AMP-activated protein kinase activity] inhibits the reaction [diallyl trisulfide inhibits the reaction [the compound results in increased positive regulation of apoptotic process]]], in Human Umbilical Vein Endothelial Cells (PMID 31115753)
- diallyl trisulfide inhibits the reaction [[[the compound results in increased negative regulation of protein serine/threonine kinase activity] which results in decreased AMP-activated protein kinase activity] inhibits the reaction [diallyl trisulfide inhibits the reaction [the compound results in increased positive regulation of reactive oxygen species biosynthetic process]]], in Human Umbilical Vein Endothelial Cells, Cytoplasm (PMID 31115753)
- diallyl trisulfide inhibits the reaction [[[the compound results in increased negative regulation of protein serine/threonine kinase activity] which results in decreased AMP-activated protein kinase activity] inhibits the reaction [diallyl trisulfide inhibits the reaction [the compound results in increased positive regulation of reactive oxygen species biosynthetic process]]], in Human Umbilical Vein Endothelial Cells, Mitochondria (PMID 31115753)
- [the compound results in increased negative regulation of protein serine/threonine kinase activity] which results in decreased AMP-activated protein kinase activity, in Human Umbilical Vein Endothelial Cells (PMID 31115753)
- [the compound results in increased negative regulation of protein serine/threonine kinase activity] which results in decreased AMP-activated protein kinase activity, in Hep G2 Cells (PMID 33838154)
- [[the compound results in increased negative regulation of protein serine/threonine kinase activity] which results in decreased AMP-activated protein kinase activity] inhibits the reaction [diallyl trisulfide inhibits the reaction [the compound results in increased expression of DNM1L protein]], in Human Umbilical Vein Endothelial Cells (PMID 31115753)
- [[the compound results in increased negative regulation of protein serine/threonine kinase activity] which results in decreased AMP-activated protein kinase activity] inhibits the reaction [diallyl trisulfide inhibits the reaction [the compound results in increased negative regulation of mitochondrial membrane potential]], in Human Umbilical Vein Endothelial Cells, Mitochondria (PMID 31115753)
- [[the compound results in increased negative regulation of protein serine/threonine kinase activity] which results in decreased AMP-activated protein kinase activity] inhibits the reaction [diallyl trisulfide inhibits the reaction [the compound results in increased positive regulation of apoptotic process]], in Human Umbilical Vein Endothelial Cells (PMID 31115753)
- [[the compound results in increased negative regulation of protein serine/threonine kinase activity] which results in decreased AMP-activated protein kinase activity] inhibits the reaction [diallyl trisulfide inhibits the reaction [the compound results in increased positive regulation of reactive oxygen species biosynthetic process]], in Human Umbilical Vein Endothelial Cells, Cytoplasm (PMID 31115753)
- [[the compound results in increased negative regulation of protein serine/threonine kinase activity] which results in decreased AMP-activated protein kinase activity] inhibits the reaction [diallyl trisulfide inhibits the reaction [the compound results in increased positive regulation of reactive oxygen species biosynthetic process]], in Human Umbilical Vein Endothelial Cells, Mitochondria (PMID 31115753)
- [[the compound results in increased negative regulation of protein serine/threonine kinase activity] which results in decreased AMP-activated protein kinase activity] which results in increased expression of DNM1L protein, in Human Umbilical Vein Endothelial Cells (PMID 31115753)
- 2-(4-morpholinyl)-8-phenyl-4H-1-benzopyran-4-one inhibits the reaction [Rosiglitazone inhibits the reaction [the compound results in increased apoptotic process]], in Umbilical Veins, Endothelial Cells, Cell Line (PMID 19767878)
- 2-(4-morpholinyl)-8-phenyl-4H-1-benzopyran-4-one inhibits the reaction [spiraeoside inhibits the reaction [the compound results in increased apoptotic process]], in Myocytes, Cardiac, Cell Line, Transformed (PMID 32602595)
- 4-(4-fluorophenyl)-2-(4-hydroxyphenyl)-5-(4-pyridyl)imidazole inhibits the reaction [the compound results in increased apoptotic process], in Podocytes, Cell Line (PMID 21600180)
- ACACB protein affects the reaction [the compound results in decreased apoptotic process], in Podocytes, Cells, Cultured (PMID 33957017)
- alanosine inhibits the reaction [imeglimin inhibits the reaction [the compound results in increased apoptotic process]], in Islets of Langerhans (PMID 40638403)
- Anisomycin inhibits the reaction [rutecarpine inhibits the reaction [the compound results in increased apoptotic process]], in Myocytes, Cardiac, Cell Line (PMID 36928891)
- Ascorbic Acid inhibits the reaction [the compound results in increased apoptotic process], in Human Umbilical Vein Endothelial Cells (PMID 10502298)
- benzoylcarbonyl-aspartyl-glutamyl-valyl-aspartyl-fluoromethyl ketone inhibits the reaction [[the compound deficiency co-treated with Acetylcysteine] results in increased apoptotic process], in Lung, Cell Line, Tumor (PMID 17309078)
- benzoylcarbonyl-aspartyl-glutamyl-valyl-aspartyl-fluoromethyl ketone inhibits the reaction [[the compound deficiency co-treated with CAT] results in increased apoptotic process], in Lung, Cell Line, Tumor (PMID 17309078)
- benzoylcarbonyl-aspartyl-glutamyl-valyl-aspartyl-fluoromethyl ketone inhibits the reaction [[the compound deficiency co-treated with Tetradecanoylphorbol Acetate] results in increased apoptotic process], in Lung, Cell Line, Tumor (PMID 17309078)
- benzyloxycarbonyl-leucyl-glutamyl-histidyl-aspartic acid fluoromethyl ketone inhibits the reaction [[the compound deficiency co-treated with Acetylcysteine] results in increased apoptotic process], in Lung, Cell Line, Tumor (PMID 17309078)
- benzyloxycarbonyl-leucyl-glutamyl-histidyl-aspartic acid fluoromethyl ketone inhibits the reaction [[the compound deficiency co-treated with CAT] results in increased apoptotic process], in Lung, Cell Line, Tumor (PMID 17309078)
- benzyloxycarbonyl-leucyl-glutamyl-histidyl-aspartic acid fluoromethyl ketone inhibits the reaction [[the compound deficiency co-treated with Tetradecanoylphorbol Acetate] results in increased apoptotic process], in Lung, Cell Line, Tumor (PMID 17309078)
- [Bupivacaine co-treated with the compound] results in increased apoptotic process, in Neurons, Cell Line, Tumor (PMID 34060177)
- cyclopamine inhibits the reaction [SHH protein inhibits the reaction [[Oxygen deficiency co-treated with the compound deficiency] results in increased apoptotic process]], in Kidney Tubules, Epithelial Cells, Cells, Cultured (PMID 27481074)
- DDIT3 protein inhibits the reaction [ginsenoside Re inhibits the reaction [the compound results in increased apoptotic process]], in Trophoblasts, Cell Line, Transformed (PMID 39798073)
- Deoxyglucose inhibits the reaction [ginsenoside Re inhibits the reaction [the compound results in increased apoptotic process]], in Trophoblasts, Cell Line, Transformed (PMID 39798073)
- EGF protein inhibits the reaction [the compound results in increased apoptotic process], in Lens, Crystalline, Epithelial Cells, Cells, Cultured (PMID 19816600)
- [Floxuridine co-treated with the compound] results in increased apoptotic process, in U937 Cells (PMID 15251465)
- ginsenoside Re inhibits the reaction [the compound results in increased apoptotic process], in Trophoblasts, Cell Line, Transformed (PMID 39798073)
- ginsenoside Rg3 inhibits the reaction [the compound results in increased apoptotic process], in Retina, Endothelial Cells (PMID 39579577)
- [the compound deficiency co-treated with Acetylcysteine] results in increased apoptotic process, in Lung, Cell Line, Tumor (PMID 17309078)
- [the compound deficiency co-treated with CAT] results in increased apoptotic process, in Lung, Cell Line, Tumor (PMID 17309078)
- [the compound deficiency co-treated with Tetradecanoylphorbol Acetate] results in increased apoptotic process, in Lung, Cell Line, Tumor (PMID 17309078)
- the compound deficiency results in increased apoptotic process, in Human Umbilical Vein Endothelial Cells (PMID 25575725)
- the compound inhibits the reaction [[S-Nitrosoglutathione results in increased abundance of Nitric Oxide] inhibits the reaction [Camptothecin results in increased apoptotic process]], in Jurkat Cells (PMID 10222263)
- the compound inhibits the reaction [[S-Nitrosoglutathione results in increased abundance of Nitric Oxide] inhibits the reaction [Cycloheximide results in increased apoptotic process]], in Jurkat Cells (PMID 10222263)
- the compound inhibits the reaction [[S-Nitrosoglutathione results in increased abundance of Nitric Oxide] inhibits the reaction [Dactinomycin results in increased apoptotic process]], in Jurkat Cells (PMID 10222263)
- the compound inhibits the reaction [[S-Nitrosoglutathione results in increased abundance of Nitric Oxide] inhibits the reaction [FAS protein results in increased apoptotic process]], in Jurkat Cells (PMID 10222263)
- the compound inhibits the reaction [[S-Nitrosoglutathione results in increased abundance of Nitric Oxide] inhibits the reaction [Staurosporine results in increased apoptotic process]], in Jurkat Cells (PMID 10222263)
- the compound inhibits the reaction [[S-Nitroso-N-Acetylpenicillamine results in increased abundance of Nitric Oxide] inhibits the reaction [Camptothecin results in increased apoptotic process]], in Jurkat Cells (PMID 10222263)
- the compound inhibits the reaction [[S-Nitroso-N-Acetylpenicillamine results in increased abundance of Nitric Oxide] inhibits the reaction [Cycloheximide results in increased apoptotic process]], in Jurkat Cells (PMID 10222263)
- the compound inhibits the reaction [[S-Nitroso-N-Acetylpenicillamine results in increased abundance of Nitric Oxide] inhibits the reaction [Dactinomycin results in increased apoptotic process]], in Jurkat Cells (PMID 10222263)
- the compound inhibits the reaction [[S-Nitroso-N-Acetylpenicillamine results in increased abundance of Nitric Oxide] inhibits the reaction [FAS protein results in increased apoptotic process]], in Jurkat Cells (PMID 10222263)
- the compound inhibits the reaction [[S-Nitroso-N-Acetylpenicillamine results in increased abundance of Nitric Oxide] inhibits the reaction [Staurosporine results in increased apoptotic process]], in Jurkat Cells (PMID 10222263)
- the compound promotes the reaction [6-chloro-2,3,4,9-tetrahydro-1H-carbazole-1-carboxamide results in increased apoptotic process], in Human Umbilical Vein Endothelial Cells (PMID 30431688)
- the compound results in decreased apoptotic process, in HEK293 Cells (PMID 21413024)
- the compound results in decreased apoptotic process, in Blood Vessels, Myocytes, Smooth Muscle (PMID 33283391)
- the compound results in increased apoptotic process, in Retina, Endothelial Cells, Cells, Cultured (PMID 21373835)
- the compound results in increased apoptotic process, in Umbilical Veins, Endothelial Cells, Cell Line (PMID 19767878)
- the compound results in increased apoptotic process, in Lens, Crystalline, Epithelial Cells, Cells, Cultured (PMID 19816600)
- the compound results in increased apoptotic process, in Islets of Langerhans (PMID 40638403)
- the compound results in increased apoptotic process, in Human Umbilical Vein Endothelial Cells (PMID 10502298, 30431688)
- the compound results in increased apoptotic process, in Podocytes, Cell Line (PMID 21600180)
- the compound results in increased apoptotic process, in Myocytes, Cardiac, Cell Line, Transformed (PMID 32602595)
- the compound results in increased apoptotic process, in Podocytes, Cells, Cultured (PMID 33957017)
- the compound results in increased apoptotic process, in Endothelial Progenitor Cells, Cells, Cultured (PMID 37417536)
- the compound results in increased apoptotic process, in Myocytes, Cardiac, Cell Line (PMID 36928891)
- the compound results in increased apoptotic process, in Bone Marrow, Stem Cells, Cells, Cultured (PMID 38000455)
- the compound results in increased apoptotic process, in Retinal Pigment Epithelium, Cells, Cultured (PMID 38088496)
- the compound results in increased apoptotic process, in Retinal Pigment Epithelium, Cell Line (PMID 38069837)
- the compound results in increased apoptotic process, in Kidney Tubules, Proximal, Cell Line (PMID 38124441)
- the compound results in increased apoptotic process, in Retina, Endothelial Cells (PMID 39579577)
- the compound results in increased apoptotic process, in Trophoblasts, Cell Line, Transformed (PMID 39798073)
- HAGLR protein promotes the reaction [the compound results in increased apoptotic process], in Retinal Pigment Epithelium, Cells, Cultured (PMID 38088496)
- imeglimin inhibits the reaction [the compound results in increased apoptotic process], in Islets of Langerhans (PMID 40638403)
- LEP protein mutant form inhibits the reaction [the compound results in increased apoptotic process], in Heart, Myoblasts, Cell Line (PMID 24399619)
- Methotrexate inhibits the reaction [the compound deficiency results in increased apoptotic process], in Human Umbilical Vein Endothelial Cells (PMID 25575725)
- MIR142 affects the reaction [TAOK1 mRNA alternative form affects the reaction [the compound results in increased apoptotic process]], in Kidney Tubules, Proximal, Cell Line (PMID 38124441)
- MIR142 inhibits the reaction [the compound results in increased apoptotic process], in Kidney Tubules, Proximal, Cell Line (PMID 38124441)
- MIR217 mRNA inhibits the reaction [the compound results in decreased apoptotic process], in Blood Vessels, Myocytes, Smooth Muscle (PMID 33283391)
- [Nitroprusside results in increased abundance of Nitric Oxide] inhibits the reaction [the compound results in increased apoptotic process], in Human Umbilical Vein Endothelial Cells (PMID 10502298)
- Phytic Acid inhibits the reaction [the compound results in increased apoptotic process], in Bone Marrow, Stem Cells, Cells, Cultured (PMID 38000455)
- polyethylene glycol loxenatide inhibits the reaction [the compound results in increased apoptotic process], in Endothelial Progenitor Cells, Cells, Cultured (PMID 37417536)
- pyrazolanthrone inhibits the reaction [[the compound deficiency co-treated with Tetradecanoylphorbol Acetate] results in increased apoptotic process], in Lung, Cell Line, Tumor (PMID 17309078)
- Rimonabant inhibits the reaction [the compound results in increased apoptotic process], in Retina, Endothelial Cells, Cells, Cultured (PMID 21373835)
- Rosiglitazone inhibits the reaction [the compound results in increased apoptotic process], in Umbilical Veins, Endothelial Cells, Cell Line (PMID 19767878)
- rutecarpine inhibits the reaction [the compound results in increased apoptotic process], in Myocytes, Cardiac, Cell Line (PMID 36928891)
- salvianolic acid inhibits the reaction [the compound promotes the reaction [6-chloro-2,3,4,9-tetrahydro-1H-carbazole-1-carboxamide results in increased apoptotic process]], in Human Umbilical Vein Endothelial Cells (PMID 30431688)
- salvianolic acid inhibits the reaction [the compound results in increased apoptotic process], in Human Umbilical Vein Endothelial Cells (PMID 30431688)

Compound: Glucose (MeSH D005947)
